Pathway: CTP biosynthesis via de novo pathway
Organism: Staphylococcus aureus (strain MRSA252)

Class: Pyrimidine metabolism

Sub-pathway: UDP from UMP (UMPK route)
Step 1 of 1: Uridylate kinase, gene pyrH (SAR1234), UniProt Q6GHH7, EC 2.7.4.22
  UMP + ATP = UDP + ADP [RHEA:24400]
  Regulation: Allosterically activated by GTP. Inhibited by UTP.
  Location: Cytoplasm
  Evidence for the pathway: by sequence model

Sub-pathway: CTP from UDP
Step 2 of 2: CTP synthase, gene pyrG (SAR2215), UniProt Q6GEU8, EC 6.3.4.2
  UTP + L-glutamine + ATP + H2O = CTP + L-glutamate + ADP + phosphate + 2 H(+) [RHEA:26426]
  L-glutamine + H2O = L-glutamate + NH4(+) [RHEA:15889]
  UTP + NH4(+) + ATP = CTP + ADP + phosphate + 2 H(+) [RHEA:16597]
  Regulation: Allosterically activated by GTP, when glutamine is the substrate; GTP has no effect on the reaction when ammonia is the substrate. The allosteric effector GTP functions by stabilizing the protein conformation that binds the tetrahedral intermediate(s) formed during glutamine hydrolysis. Inhibited by the product CTP, via allosteric rather than competitive inhibition.
  Function: Catalyzes the ATP-dependent amination of UTP to CTP with either L-glutamine or ammonia as the source of nitrogen. Regulates intracellular CTP levels through interactions with the four ribonucleotide triphosphates.
  Evidence for the pathway: by sequence model
